Regulon: T-box(Thr) regulon
Species: Staphylococcus haemolyticus JCSC1435
Database: RegPrecise 3
Biological process: Amino acid metabolism
Effector: Thr-tRNA
Regulator family: RF00230
Regulog: T-box(Thr) - Staphylococcaceae
Regulator type: RNA regulatory element
Size: 2 genes in 2 operons
Method: comparative genomics reconstruction; positions are relative to the first gene's start codon

Regulated operons:
Operon thrS
  Element: AATAGTTGAAGATAT... at -275 (score 92.5)
  thrS (SH1242): Threonyl-tRNA synthetase (EC 6.1.1.3)
Operon thrZ
  Element: ATTAATACATGATTG... at -266 (score 77.6)
  thrZ (SH0134): Threonyl-tRNA synthetase (EC 6.1.1.3)
